Diclofenac (part 2 of 2)
Mus musculus, Comparative Toxicogenomics Database, MeSH D004008

- [Ibuprofen co-treated with hydroxyibuprofen co-treated with Diclofenac co-treated with Ethinyl Estradiol] results in decreased expression of PTGES2 mRNA (PMID 37844793)
- [Ibuprofen co-treated with hydroxyibuprofen co-treated with Diclofenac co-treated with Ethinyl Estradiol] results in decreased expression of PTGIS mRNA (PMID 37844793)
- Acetaminophen inhibits the reaction [Diclofenac results in increased expression of PTGS2 protein] (PMID 15626590)
- Diclofenac binds to and results in decreased activity of PTGS2 protein (PMID 12925531)
- Diclofenac inhibits the reaction [Freund's Adjuvant results in increased expression of PTGS2 protein] (PMID 31926916)
- [Ibuprofen co-treated with hydroxyibuprofen co-treated with Diclofenac co-treated with Ethinyl Estradiol] results in decreased expression of RABL2 mRNA (PMID 37844793)
- [Ibuprofen co-treated with hydroxyibuprofen co-treated with Diclofenac co-treated with Ethinyl Estradiol] results in decreased expression of ROPN1 mRNA (PMID 37844793)
- [Ibuprofen co-treated with hydroxyibuprofen co-treated with Diclofenac co-treated with Ethinyl Estradiol] results in decreased expression of SELENOF mRNA (PMID 37844793)
- [Cadmium co-treated with Arsenic co-treated with Mercury co-treated with Diclofenac co-treated with flumequine] results in decreased expression of SLCO1A1 mRNA (PMID 38945390)
- [Sodium Selenite co-treated with Cadmium co-treated with Arsenic co-treated with Mercury co-treated with Diclofenac co-treated with flumequine] results in decreased expression of SLCO1A1 mRNA (PMID 38945390)
- [Ibuprofen co-treated with hydroxyibuprofen co-treated with Diclofenac co-treated with Ethinyl Estradiol] results in decreased expression of SLIRP mRNA (PMID 37844793)
- [Cadmium co-treated with Arsenic co-treated with Mercury co-treated with Diclofenac co-treated with flumequine] results in decreased expression of SOD1 mRNA (PMID 38945390)
- Sodium Selenite promotes the reaction [[Cadmium co-treated with Arsenic co-treated with Mercury co-treated with Diclofenac co-treated with flumequine] results in decreased expression of SOD1 mRNA] (PMID 38945390)
- Acetylcysteine inhibits the reaction [Diclofenac results in increased secretion of SORD protein] (PMID 12763371)
- Buthionine Sulfoximine promotes the reaction [Diclofenac results in increased secretion of SORD protein] (PMID 12763371)
- [Ibuprofen co-treated with hydroxyibuprofen co-treated with Diclofenac co-treated with Ethinyl Estradiol] results in decreased expression of SOX8 mRNA (PMID 37844793)
- [Ibuprofen co-treated with hydroxyibuprofen co-treated with Diclofenac co-treated with Ethinyl Estradiol] results in decreased expression of SPATA17 mRNA (PMID 37844793)
- [Ibuprofen co-treated with hydroxyibuprofen co-treated with Diclofenac co-treated with Ethinyl Estradiol] results in decreased expression of SPATA19 mRNA (PMID 37844793)
- [Ibuprofen co-treated with hydroxyibuprofen co-treated with Diclofenac co-treated with Ethinyl Estradiol] results in decreased expression of SPATA25 mRNA (PMID 37844793)
- [Ibuprofen co-treated with hydroxyibuprofen co-treated with Diclofenac co-treated with Ethinyl Estradiol] results in decreased expression of SPEM1 mRNA (PMID 37844793)
- [Ibuprofen co-treated with hydroxyibuprofen co-treated with Diclofenac co-treated with Ethinyl Estradiol] results in decreased expression of SPINK2 mRNA (PMID 37844793)
- [Cadmium co-treated with Arsenic co-treated with Mercury co-treated with Diclofenac co-treated with flumequine] results in increased expression of SREBF2 mRNA (PMID 38945390)
- Sodium Selenite inhibits the reaction [[Cadmium co-treated with Arsenic co-treated with Mercury co-treated with Diclofenac co-treated with flumequine] results in increased expression of SREBF2 mRNA] (PMID 38945390)
- [Ibuprofen co-treated with hydroxyibuprofen co-treated with Diclofenac co-treated with Ethinyl Estradiol] results in decreased expression of SULT1E1 mRNA (PMID 37844793)
- [Ibuprofen co-treated with hydroxyibuprofen co-treated with Diclofenac co-treated with Ethinyl Estradiol] results in decreased expression of SYCE3 mRNA (PMID 37844793)
- [Ibuprofen co-treated with hydroxyibuprofen co-treated with Diclofenac co-treated with Ethinyl Estradiol] results in decreased expression of SYCP3 mRNA (PMID 37844793)
- [Ibuprofen co-treated with hydroxyibuprofen co-treated with Diclofenac co-treated with Ethinyl Estradiol] results in decreased expression of TAC1 mRNA (PMID 37844793)
- [Ibuprofen co-treated with hydroxyibuprofen co-treated with Diclofenac co-treated with Ethinyl Estradiol] results in decreased expression of TARBP2 mRNA (PMID 37844793)
- [Ibuprofen co-treated with hydroxyibuprofen co-treated with Diclofenac co-treated with Ethinyl Estradiol] results in decreased expression of TBC1D21 mRNA (PMID 37844793)
- [Ibuprofen co-treated with hydroxyibuprofen co-treated with Diclofenac co-treated with Ethinyl Estradiol] results in decreased expression of TEKT4 mRNA (PMID 37844793)
- [Ibuprofen co-treated with hydroxyibuprofen co-treated with Diclofenac co-treated with Ethinyl Estradiol] results in decreased expression of TEX12 mRNA (PMID 37844793)
- [Ibuprofen co-treated with hydroxyibuprofen co-treated with Diclofenac co-treated with Ethinyl Estradiol] results in decreased expression of TEX43 mRNA (PMID 37844793)
- [Diclofenac co-treated with Lipopolysaccharides] results in increased secretion of TNF protein (PMID 17328244)
- Diclofenac inhibits the reaction [Freund's Adjuvant results in increased expression of TNF protein] (PMID 31926916)
- [Ibuprofen co-treated with hydroxyibuprofen co-treated with Diclofenac co-treated with Ethinyl Estradiol] results in decreased expression of TNP1 mRNA (PMID 37844793)
- [Ibuprofen co-treated with hydroxyibuprofen co-treated with Diclofenac co-treated with Ethinyl Estradiol] results in decreased expression of TNP2 mRNA (PMID 37844793)
- [Ibuprofen co-treated with hydroxyibuprofen co-treated with Diclofenac co-treated with Ethinyl Estradiol] results in decreased expression of TPPP2 mRNA (PMID 37844793)
- Diclofenac promotes the reaction [Doxorubicin results in increased expression of TRP53 protein] (PMID 15458769)
- [Ibuprofen co-treated with hydroxyibuprofen co-treated with Diclofenac co-treated with Ethinyl Estradiol] results in increased expression of TRRAP mRNA (PMID 37844793)
- [Ibuprofen co-treated with hydroxyibuprofen co-treated with Diclofenac co-treated with Ethinyl Estradiol] results in decreased expression of UBE2B mRNA (PMID 37844793)
- [Ibuprofen co-treated with hydroxyibuprofen co-treated with Diclofenac co-treated with Ethinyl Estradiol] results in decreased expression of UQCC2 mRNA (PMID 37844793)
- [Ibuprofen co-treated with hydroxyibuprofen co-treated with Diclofenac co-treated with Ethinyl Estradiol] results in decreased expression of ZAR1 mRNA (PMID 37844793)
- [Ibuprofen co-treated with hydroxyibuprofen co-treated with Diclofenac co-treated with Ethinyl Estradiol] results in decreased expression of ZP1 mRNA (PMID 37844793)
- [Ibuprofen co-treated with hydroxyibuprofen co-treated with Diclofenac co-treated with Ethinyl Estradiol] results in decreased expression of ZP2 mRNA (PMID 37844793)
- [Ibuprofen co-treated with hydroxyibuprofen co-treated with Diclofenac co-treated with Ethinyl Estradiol] results in decreased expression of ZP3 mRNA (PMID 37844793)

Effects on cell and tissue processes:
- [Diclofenac results in decreased aerobic electron transport chain] which affects fatty acid oxidation, in Liver, Mitochondria, Liver (PMID 38676573)
- Diclofenac results in decreased alkaline phosphatase activity, in Serum (PMID 26934552)
- Diclofenac results in increased apoptotic process, in Neural Stem Cells, Cells, Cultured (PMID 12826271)
- Diclofenac results in increased apoptotic process, in Colon, Cell Line, Tumor (PMID 12894507)
- Diclofenac promotes the reaction [Oils, Volatile results in decreased behavioral response to acetic acid induced pain], in Abdomen (PMID 31857126)
- Diclofenac results in decreased behavioral response to acetic acid induced pain (PMID 28193520)
- Diclofenac results in decreased behavioral response to acetic acid induced pain, in Abdomen (PMID 28962077, 31857126)
- Diclofenac results in decreased behavioral response to acetic acid induced pain, in Body Regions (PMID 33171190)
- Oils, Volatile promotes the reaction [Diclofenac results in decreased behavioral response to acetic acid induced pain], in Abdomen (PMID 31857126)
- Diclofenac inhibits the reaction [Freund's Adjuvant results in increased behavioral response to pain], in Hindlimb, Foot (PMID 31926916)
- [Cadmium co-treated with Arsenic co-treated with Mercury co-treated with Diclofenac co-treated with flumequine] affects bile acid metabolic process, in Plasma (PMID 38945390)
- [Cadmium co-treated with Arsenic co-treated with Mercury co-treated with Diclofenac co-treated with flumequine] affects bile acid metabolic process, in Liver (PMID 38945390)
- [[Cadmium co-treated with Arsenic co-treated with Mercury co-treated with Diclofenac co-treated with flumequine] affects bile acid metabolic process] which results in decreased abundance of Bile Acids and Salts, in Plasma (PMID 38945390)
- [[Cadmium co-treated with Arsenic co-treated with Mercury co-treated with Diclofenac co-treated with flumequine] affects bile acid metabolic process] which results in increased abundance of Bile Acids and Salts, in Liver (PMID 38945390)
- Diclofenac affects bile acid metabolic process, in Liver (PMID 38815664)
- Diclofenac affects bile acid metabolic process, in Cecum (PMID 38815664)
- [Diclofenac affects bile acid metabolic process] which results in decreased abundance of Bile Acids and Salts, in Liver (PMID 38815664)
- [Diclofenac affects bile acid metabolic process] which results in decreased abundance of Cholic Acid, in Liver (PMID 38815664)
- [Diclofenac affects bile acid metabolic process] which results in decreased abundance of muricholic acid, in Liver (PMID 38815664)
- [Diclofenac affects bile acid metabolic process] which results in decreased abundance of Taurocholic Acid, in Liver (PMID 38815664)
- [Diclofenac affects bile acid metabolic process] which results in decreased abundance of tauromuricholic acid, in Liver (PMID 38815664)
- [Diclofenac affects bile acid metabolic process] which results in increased abundance of Bile Acids and Salts, in Cecum (PMID 38815664)
- Sodium Selenite inhibits the reaction [[[Cadmium co-treated with Arsenic co-treated with Mercury co-treated with Diclofenac co-treated with flumequine] affects bile acid metabolic process] which results in decreased abundance of Bile Acids and Salts], in Plasma (PMID 38945390)
- Sodium Selenite inhibits the reaction [[[Cadmium co-treated with Arsenic co-treated with Mercury co-treated with Diclofenac co-treated with flumequine] affects bile acid metabolic process] which results in increased abundance of Bile Acids and Salts], in Liver (PMID 38945390)
- Diclofenac results in decreased butyrate-CoA ligase activity, in Brain, Mitochondria (PMID 19391105)
- Diclofenac results in decreased cell differentiation, in Neural Stem Cells, Cells, Cultured (PMID 12826271)
- Diclofenac results in decreased cell population proliferation, in Neural Stem Cells, Cells, Cultured (PMID 12826271)
- Diclofenac results in increased cellular response to DNA damage stimulus, in Liver (PMID 29777724)
- [Cadmium co-treated with Arsenic co-treated with Mercury co-treated with Diclofenac co-treated with flumequine] affects cholesterol metabolic process, in Liver (PMID 38945390)
- [[Cadmium co-treated with Arsenic co-treated with Mercury co-treated with Diclofenac co-treated with flumequine] affects cholesterol metabolic process] which results in increased abundance of Cholesterol, in Liver (PMID 38945390)
- [Cadmium co-treated with Arsenic co-treated with Mercury co-treated with Diclofenac co-treated with flumequine] affects creatinine metabolic process, in Plasma (PMID 38945390)
- [[Cadmium co-treated with Arsenic co-treated with Mercury co-treated with Diclofenac co-treated with flumequine] affects creatinine metabolic process] which results in increased abundance of Creatinine, in Plasma (PMID 38945390)
- Diclofenac affects creatinine metabolic process, in Serum (PMID 31332906)
- [Diclofenac affects creatinine metabolic process] which results in increased abundance of Creatinine, in Serum (PMID 31332906)
- Ondansetron promotes the reaction [[Diclofenac affects creatinine metabolic process] which results in increased abundance of Creatinine], in Serum (PMID 31332906)
- Sodium Selenite inhibits the reaction [[[Cadmium co-treated with Arsenic co-treated with Mercury co-treated with Diclofenac co-treated with flumequine] affects creatinine metabolic process] which results in increased abundance of Creatinine], in Plasma (PMID 38945390)
- [Cadmium co-treated with Arsenic co-treated with Mercury co-treated with Diclofenac co-treated with flumequine] affects glucose metabolic process, in Plasma (PMID 38945390)
- [[Cadmium co-treated with Arsenic co-treated with Mercury co-treated with Diclofenac co-treated with flumequine] affects glucose metabolic process] which results in decreased abundance of Glucose, in Plasma (PMID 38945390)
- Sodium Selenite inhibits the reaction [[[Cadmium co-treated with Arsenic co-treated with Mercury co-treated with Diclofenac co-treated with flumequine] affects glucose metabolic process] which results in decreased abundance of Glucose], in Plasma (PMID 38945390)
- Diclofenac results in decreased glutathione biosynthetic process, in Kidney (PMID 31332906)
- [Diclofenac results in decreased glutathione biosynthetic process] which results in decreased abundance of Glutathione, in Kidney (PMID 31332906)
- [Ondansetron co-treated with Diclofenac] results in decreased glutathione biosynthetic process, in Kidney (PMID 31332906)
- [[Ondansetron co-treated with Diclofenac] results in decreased glutathione biosynthetic process] which results in decreased abundance of Glutathione, in Kidney (PMID 31332906)
- Buthionine Sulfoximine promotes the reaction [Diclofenac affects glutathione metabolic process], in Liver (PMID 12763371)
- Buthionine Sulfoximine promotes the reaction [[Diclofenac affects glutathione metabolic process] which results in decreased abundance of Glutathione], in Liver (PMID 12763371)
- Diclofenac promotes the reaction [Buthionine Sulfoximine affects glutathione metabolic process], in Liver (PMID 12763371)
- Diclofenac promotes the reaction [[Buthionine Sulfoximine affects glutathione metabolic process] which results in decreased abundance of Glutathione], in Liver (PMID 12763371)
- [Cadmium co-treated with Arsenic co-treated with Mercury co-treated with Diclofenac co-treated with flumequine] results in decreased glutathione peroxidase activity, in Liver (PMID 38945390)
- [Sodium Selenite co-treated with Cadmium co-treated with Arsenic co-treated with Mercury co-treated with Diclofenac co-treated with flumequine] results in decreased glutathione peroxidase activity, in Liver (PMID 38945390)
- Diclofenac affects glycogen biosynthetic process, in Liver (PMID 26934552)
- [Cadmium co-treated with Arsenic co-treated with Mercury co-treated with Diclofenac co-treated with flumequine] affects glycogen metabolic process, in Liver (PMID 38945390)
- [[Cadmium co-treated with Arsenic co-treated with Mercury co-treated with Diclofenac co-treated with flumequine] affects glycogen metabolic process] which results in decreased abundance of Glycogen, in Liver (PMID 38945390)
- Sodium Selenite inhibits the reaction [[[Cadmium co-treated with Arsenic co-treated with Mercury co-treated with Diclofenac co-treated with flumequine] affects glycogen metabolic process] which results in decreased abundance of Glycogen], in Liver (PMID 38945390)
- [Cadmium co-treated with Arsenic co-treated with Mercury co-treated with Diclofenac co-treated with flumequine] affects hemopoiesis, in Bone Marrow (PMID 38945390)
- Diclofenac inhibits the reaction [Carrageenan results in increased inflammatory response], in Foot (PMID 33171190)
- [Cadmium co-treated with Arsenic co-treated with Mercury co-treated with Diclofenac co-treated with flumequine] affects lactose metabolic process, in Plasma (PMID 38945390)
- [[Cadmium co-treated with Arsenic co-treated with Mercury co-treated with Diclofenac co-treated with flumequine] affects lactose metabolic process] which results in increased abundance of Lactose, in Plasma (PMID 38945390)
- Sodium Selenite inhibits the reaction [[[Cadmium co-treated with Arsenic co-treated with Mercury co-treated with Diclofenac co-treated with flumequine] affects lactose metabolic process] which results in increased abundance of Lactose], in Plasma (PMID 38945390)
- Diclofenac results in increased L-aspartate:2-oxoglutarate aminotransferase activity, in Serum (PMID 26934552)
- [Cadmium co-treated with Arsenic co-treated with Mercury co-treated with Diclofenac co-treated with flumequine] results in increased leukocyte migration involved in inflammatory response, in Liver, Capillaries (PMID 38945390)
- Diclofenac results in increased leukocyte migration involved in inflammatory response, in Liver, Neutrophils (PMID 27671914)
- Sodium Selenite inhibits the reaction [[Cadmium co-treated with Arsenic co-treated with Mercury co-treated with Diclofenac co-treated with flumequine] results in increased leukocyte migration involved in inflammatory response], in Liver, Capillaries (PMID 38945390)
- Diclofenac results in increased lipid catabolic process, in Kidney (PMID 31332906)
- [Diclofenac results in increased lipid catabolic process] which results in increased abundance of Malondialdehyde, in Kidney (PMID 31332906)
- Ondansetron promotes the reaction [[Diclofenac results in increased lipid catabolic process] which results in increased abundance of Malondialdehyde], in Kidney (PMID 31332906)
- [Cadmium co-treated with Arsenic co-treated with Mercury co-treated with Diclofenac co-treated with flumequine] affects lipid oxidation, in Liver (PMID 38945390)
- [[Cadmium co-treated with Arsenic co-treated with Mercury co-treated with Diclofenac co-treated with flumequine] affects lipid oxidation] which results in decreased abundance of Malondialdehyde, in Liver (PMID 38945390)
- Sodium Selenite inhibits the reaction [[[Cadmium co-treated with Arsenic co-treated with Mercury co-treated with Diclofenac co-treated with flumequine] affects lipid oxidation] which results in decreased abundance of Malondialdehyde], in Liver (PMID 38945390)
- Diclofenac results in decreased long-chain fatty acid-CoA ligase activity, in Liver, Mitochondria (PMID 19391105)
- Diclofenac results in decreased long-chain fatty acid-CoA ligase activity, in Brain, Mitochondria (PMID 19391105)
- [Diclofenac results in decreased long-chain fatty acid-CoA ligase activity] which results in decreased chemical synthesis of Palmitoyl Coenzyme A, in Liver, Mitochondria (PMID 19391105)
- [Diclofenac results in decreased long-chain fatty acid-CoA ligase activity] which results in decreased metabolism of Palmitic Acid, in Liver, Mitochondria (PMID 19391105)
- Diclofenac results in increased mononuclear cell migration, in Kidney (PMID 31332906)
- Ondansetron promotes the reaction [Diclofenac results in increased mononuclear cell migration], in Kidney (PMID 31332906)
- [Cadmium co-treated with Arsenic co-treated with Mercury co-treated with Diclofenac co-treated with flumequine] affects NADP metabolic process, in Liver (PMID 38945390)
- [[Cadmium co-treated with Arsenic co-treated with Mercury co-treated with Diclofenac co-treated with flumequine] affects NADP metabolic process] which results in increased abundance of NADP, in Liver (PMID 38945390)
- [Sodium Selenite co-treated with Cadmium co-treated with Arsenic co-treated with Mercury co-treated with Diclofenac co-treated with flumequine] affects NADP metabolic process, in Liver (PMID 38945390)
- [[Sodium Selenite co-treated with Cadmium co-treated with Arsenic co-treated with Mercury co-treated with Diclofenac co-treated with flumequine] affects NADP metabolic process] which results in increased abundance of NADP, in Liver (PMID 38945390)
- Diclofenac results in increased necrotic cell death, in Liver (PMID 27671914)
- Diclofenac results in increased negative regulation of cellular metabolic process, in RAW 264.7 Cells (PMID 35537566)
- Diclofenac results in increased negative regulation of cellular metabolic process, in Kupffer Cells, Cell Line (PMID 35537566)
- Diclofenac results in increased negative regulation of multicellular organism growth, in Body Regions (PMID 31926916)
- [Ibuprofen co-treated with hydroxyibuprofen co-treated with Diclofenac co-treated with Ethinyl Estradiol] results in increased negative regulation of reproductive process, in Ovary, Testis (PMID 37844793)
- [Ibuprofen co-treated with hydroxyibuprofen co-treated with Diclofenac co-treated with Ethinyl Estradiol] results in increased positive regulation of apoptotic process, in Seminiferous Tubules (PMID 37844793)
- Diclofenac promotes the reaction [[Dexamethasone co-treated with INS protein co-treated with 1-Methyl-3-isobutylxanthine] results in increased positive regulation of lipid storage], in 3T3-L1 Cells (PMID 15273253)
- Diclofenac inhibits the reaction [Freund's Adjuvant results in increased positive regulation of mechanosensory behavior], in Hindlimb, Foot (PMID 31926916)
- [Ibuprofen co-treated with hydroxyibuprofen co-treated with Diclofenac co-treated with Ethinyl Estradiol] results in increased positive regulation of multicellular organism growth, in Body Regions (PMID 37844793)
- [Ibuprofen co-treated with hydroxyibuprofen co-treated with Diclofenac co-treated with Ethinyl Estradiol] results in increased positive regulation of organ growth, in Testis (PMID 37844793)
- Diclofenac inhibits the reaction [Freund's Adjuvant results in increased response to heat], in Hindlimb, Foot (PMID 31926916)
- [Diclofenac binds to Cholinesterase Inhibitors] which results in decreased response to toxic substance, in Ear, Skin (PMID 21319177)
- [[Diclofenac binds to Cholinesterase Inhibitors] which results in decreased response to toxic substance] which results in decreased susceptibility to 2-chloroethyl ethyl sulfide, in Ear, Skin (PMID 21319177)
- Diclofenac results in decreased response to toxic substance, in Ear, Skin (PMID 21319177)
- [Diclofenac results in decreased response to toxic substance] which results in decreased susceptibility to 2-chloroethyl ethyl sulfide, in Ear, Skin (PMID 21319177)
- [Diclofenac results in decreased response to toxic substance] which results in decreased susceptibility to Tetradecanoylphorbol Acetate, in Ear, Skin (PMID 21319177)
- [Ibuprofen co-treated with hydroxyibuprofen co-treated with Diclofenac co-treated with Ethinyl Estradiol] results in decreased seminiferous tubule development, in Seminiferous Tubules (PMID 37844793)
- [Ibuprofen co-treated with hydroxyibuprofen co-treated with Diclofenac co-treated with Ethinyl Estradiol] results in increased seminiferous tubule development, in Seminiferous Tubules (PMID 37844793)
- [Ibuprofen co-treated with hydroxyibuprofen co-treated with Diclofenac co-treated with Ethinyl Estradiol] results in decreased spermatid development, in Seminiferous Tubules (PMID 37844793)
- Diclofenac results in decreased superoxide dismutase activity, in Kidney (PMID 31332906)
- Ondansetron promotes the reaction [Diclofenac results in decreased superoxide dismutase activity], in Kidney (PMID 31332906)
- [Cadmium co-treated with Arsenic co-treated with Mercury co-treated with Diclofenac co-treated with flumequine] affects triglyceride metabolic process, in Plasma (PMID 38945390)
- [[Cadmium co-treated with Arsenic co-treated with Mercury co-treated with Diclofenac co-treated with flumequine] affects triglyceride metabolic process] which results in decreased abundance of Triglycerides, in Plasma (PMID 38945390)
- Diclofenac results in increased urea cycle, in Serum (PMID 31332906)
- [Diclofenac results in increased urea cycle] which results in increased abundance of Urea, in Serum (PMID 31332906)
- Ondansetron promotes the reaction [[Diclofenac results in increased urea cycle] which results in increased abundance of Urea], in Serum (PMID 31332906)
- [Cadmium co-treated with Arsenic co-treated with Mercury co-treated with Diclofenac co-treated with flumequine] affects urea metabolic process, in Plasma (PMID 38945390)
- [[Cadmium co-treated with Arsenic co-treated with Mercury co-treated with Diclofenac co-treated with flumequine] affects urea metabolic process] which results in increased abundance of Urea, in Plasma (PMID 38945390)
- Sodium Selenite inhibits the reaction [[[Cadmium co-treated with Arsenic co-treated with Mercury co-treated with Diclofenac co-treated with flumequine] affects urea metabolic process] which results in increased abundance of Urea], in Plasma (PMID 38945390)
